Propanoate Metabolism in Mycobacterium tuberculosis H37Rv
Subsystem of iEK1008, a genome-scale metabolic model of Mycobacterium tuberculosis H37Rv. It holds 5 reactions and 5 genes.

- H2O + Oxaloacetate + Propanoyl-CoA -> 2-Methylcitrate + CoA + H+ in the cytosol. 2-methylcitrate synthase (EC 2.3.3.5), encoded by prpC.
- 2-Methylcitrate -> Cis-2-Methylaconitate + H2O in the cytosol. 2-methylcitrate dehydratase (EC 4.2.1.79), encoded by prpD.
- Cis-2-Methylaconitate + H2O -> Methylisocitrate in the cytosol. 2-methylisocitrate dehydratase (EC 4.2.1.99), encoded by acn.
- Methylisocitrate -> Pyruvate + Succinate in the cytosol. Methylisocitrate lyase (EC 4.1.3.30), encoded by icl1.
- ATP + Propionate (n-C3:0) -> ADP + Propanoyl phosphate in the cytosol. Propionate kinase (EC 2.7.2.15), encoded by ackA.